The Os-9 Quality Control (ERAD) Protein (Os-9) Family (TC 8.A.67)

Transporter Classification Database family. Class 8: Accessory Factors Involved in Transport; subclass 8.A: Auxiliary transport proteins. 5 transport systems.

8.A.67.1.1  The Os-9 quality control (ERAD) protein of 667 aas and 1 N-terminal TMS (Seaayfan et al. 2015).
Example: Os-9 Protein of Homo sapiens
Protein: OS9 (Q13438) - Protein OS-9 - Homo sapiens (Human) - 1 TMS - Endoplasmic reticulum lumen
Structures: 3AIH

8.A.67.1.2  OS-9 homologue of 282 aas and 1 N-terminal TMS.
Example: OS-9 of Arabidopsis thaliana (Mouse-ear cress)
Protein: OS9 (Q8GWH3) - Protein OS-9 homolog - Arabidopsis thaliana (Mouse-ear cress) - 1 TMS - Endoplasmic reticulum

8.A.67.1.3  Epididymis luminal protein 117 or ER lectin 1 or 483 aas and 1 N-terminal TMS (25692846).
Example: ER lectin of Homo sapiens
Protein: ERLEC1 (V9HWD3) - Epididymis luminal protein 117 - Homo sapiens (Human) - 1 TMS

8.A.67.1.4  Uncharacterized protein of 464 aas and 1- N-terminal TMS
Example: UP of Ceriporiopsis subvermispora (White-rot fungus)
Protein: M2RIY9 - Uncharacterized protein - Ceriporiopsis subvermispora (strain B) (White-rot fungus)

8.A.67.1.5  Yos9 or os9 protein of 542 aas and 1 N-terminal TMS. Functions in the ERAD pahway for unfolded protein export from the lumen of the ER to the cytoplasm where it is ubiquitinated and degraded in a proteosome (see TC# 3.A.16.1.2) (Wu and Rapoport 2018).
Example: Yos9 of Saccharomyces cerevisiae (Baker's yeast)
Substrates: protein polypeptide chain
Protein: YOS9 (Q99220) - Protein OS-9 homolog - Saccharomyces cerevisiae (strain ATCC 204508 / S288c) (Baker's yeast) - 1 TMS - Endoplasmic reticulum membrane / Peripheral membrane protein / Lumenal side
Structures: 2YMA, 6VK3